# IL1RAP+IL1RL2
Organism: Homo sapiens
Identifier: complex of Q9HB29_Q9NPH3

Regulation collected from pathway and interaction resources:
1. IL36A (Interleukin-36 alpha) acts on IL1RAP+IL1RL2 [CellChatDB, CellPhoneDB, ICELLNET; PMID 20959797, 24332029, 25673295]
2. IL36B (Interleukin-36 beta) acts on IL1RAP+IL1RL2 [CellChatDB, CellPhoneDB, ICELLNET; PMID 20959797, 24332029, 25673295]
3. IL36G (Interleukin-36 gamma) acts on IL1RAP+IL1RL2 [CellChatDB, CellPhoneDB, ICELLNET; PMID 20959797, 24332029, 25673295]
4. Signalling regulators without a cited paper, each acts on IL1RAP+IL1RL2: IL1F10 [CellChatDB, CellPhoneDB]; IL36RN [CellPhoneDB]

Intercellular roles and location: cell surface, plasma membrane transmembrane, receptor, transmembrane